UDP-4-amino-4-deoxy-L-arabinose--oxoglutarate aminotransferase (gene ARNB, UniProt A1ADA5, HMDBP13767); also called UDP-(beta-L-threo-pentapyranosyl-4''-ulose diphosphate) aminotransferase, UDP-4-amino-4-deoxy-L-arabinose aminotransferase, UDP-Ara4O aminotransferase

Organism: Escherichia coli APEC O1
EC: 2.6.1.87
Specific function: Catalyzes the conversion of UDP-4-keto-arabinose (UDP-Ara4O) to UDP-4-amino-4-deoxy-L-arabinose (UDP-L-Ara4N). The modified arabinose is attached to lipid A and is required for resistance to polymyxin and cationic antimicrobial peptides.
Domains: DegT_DnrJ_EryC1 (PF01041)

Pathways:
Amino sugar and nucleotide sugar metabolism (map00520); Cationic antimicrobial peptide (CAMP) resistance (map01503); lipopolysaccharide biosynthesis; Two-component system (map02020); UDP-4-deoxy-4-formamido-beta-L-arabinose biosynthesis

Associated metabolites:
Lipopolysaccharide; Polymyxin

Gene Ontology:
Biological process: lipid A biosynthetic process; lipopolysaccharide biosynthetic process; response to antibiotic
Molecular function: UDP-4-amino-4-deoxy-L-arabinose aminotransferase

References:
PMID 17293413